Data on one enzyme class from the literature (BRENDA)
Reaction: (R)-synephrine = (4-hydroxyphenyl)acetaldehyde + methylamine
Reaction and mechanism in Arthrobacter synephrinum: (R)-synephrine = (4-hydroxyphenyl)acetaldehyde + methylamine (removal of H2O from (+/-)-synephrine produces a 2,3-enamine, which hydrolyzes to the products) [Veeraswamy 1976]
Natural substrates and products in Arthrobacter synephrinum: (+/-)-synephrine -> 4-hydroxyphenylacetaldehyde + methylamine ((+/-)-synephrine metabolism) [Veeraswamy 1976]
Substrates and products in Arthrobacter synephrinum: (+/-)-synephrine -> 4-hydroxyphenylacetaldehyde + methylamine (i.e. 1-(4-hydroxyphenyl)-2-(methylamino)ethanol, highly specific, removal of H2O from (+/-)-synephrine produces a 2,3-enamine, which hydrolyzes to the products, oxygen-independent reaction) [Veeraswamy 1976]; not: tyramine, N-methyltyramine, N,N-dimethyltyramine [Veeraswamy 1976]; (+/-)-octopamine -> (4-hydroxyphenyl)acetaldehyde + NH3 + H2O [Manne 1986]; (R)-synephrine -> (4-hydroxyphenyl)acetaldehyde + methylamine (requires a sulfhydryl compound for activity, molecular oxygen is not utilized during the course of reaction) [Manne 1986]; beta-methoxysynephrine -> ? [Manne 1986]
Metals and ions in Arthrobacter synephrinum: Ca2+ (absolute requirement for divalent cations, e.g. Mg2+ or Ca2+) [Veeraswamy 1976]; Mg2+ (absolute requirement for divalent cations, e.g. Mg2+ or Ca2+) [Veeraswamy 1976]; Ca2+ (stimulates) [Manne 1986]; Mg2+ (stimulates) [Manne 1986]; Mn2+ (stimulates) [Manne 1986]
Activators (+) in Arthrobacter synephrinum: 2-mercaptoethanol (enhances activity) [Veeraswamy 1976]; glutathione (enhances activity) [Veeraswamy 1976]
Inhibitors (-) in Arthrobacter synephrinum: Ag+ [Manne 1986]; Cu2+ [Manne 1986]; denaturing agent [Manne 1986]; Hg2+ [Manne 1986]; metal chelating agent [Manne 1986]; thiol reagent [Manne 1986]; Zn2+ [Manne 1986]
Specific activity in Arthrobacter synephrinum: 1.8 µmol/min/mg [Manne 1986]
Subunits in Arthrobacter synephrinum: homotetramer (4 * 42000) [Manne 1986]
Molecular weight in Arthrobacter synephrinum: 42000 Da (4 * 42000) [Manne 1986]; 156000 Da (gel filtration) [Manne 1986]
pH optimum in Arthrobacter synephrinum: 8 (around) [Veeraswamy 1976]
Temperature optimum in Arthrobacter synephrinum: 30 °C (assay at) [Veeraswamy 1976]
Purification in Arthrobacter synephrinum: partial [Veeraswamy 1976]; 40fold [Manne 1986]

Enzyme: EC 4.2.1.88: synephrine dehydratase.
Class: Lyases > Carbon-oxygen lyases > Hydro-lyases
Synonyms: synephrinase, synephrine hydro-lyase
MetaCyc pathways: aromatic biogenic amine degradation (bacteria)
Protein in Arthrobacter synephrinum: studied in [Veeraswamy 1976, Manne 1986]

References:
[Veeraswamy 1976] Veeraswamy, M.; Devi, N.A.; Kutty, R.K.; Rao, P.V.S. Conversion of (+/-)-synephrine into p-hydroxyphenylacetaldehyde by Arthrobacter synephrinum. A novel enzymic reaction (1976), Biochem. J., 159, 807-809.
[Manne 1986] Manne, V.; Kutty, K.R.; Pillarisetti, S.R. Purification and properties of synephrinase from Arthrobacter synephrinum (1986), Arch. Biochem. Biophys., 248, 324-334.